# GulR regulon

Organism: Ralstonia solanacearum GMI1000
Source: RegPrecise 3
Regulator type: Transcription factor
Size: 10 genes in 2 operons
Method: comparative genomics reconstruction; positions are relative to the first gene's start codon

Regulated operons:
Operon kdgD-kgsD-gudP-gudD2-garD-udh-uxuL-pgl-exuT2
  Site: ATCGATTCAAAAAATGAATTGAT at -109 (score 6.4)
  kdgD (RS05369): 5-dehydro-4-deoxyglucarate dehydratase (EC 4.2.1.41)
  kgsD (RS05368): Alpha-ketoglutaric semialdehyde dehydrogenase (EC 1.2.1.26)
  gudP (RSp0828): D-glucarate permease / D-galactarate permease
  gudD2 (RSp0829): Glucarate dehydratase (EC 4.2.1.40)
  garD (RSp0830): D-galactarate dehydratase (EC 4.2.1.42)
  udh (RS05364): Uronate dehydrogenase (EC 1.1.1.203)
  uxuL (RS05363): Predicted glucuronolactone/galactarolactone lactonase
  pgl (RSp0833): Polygalacturonase (EC 3.2.1.15)
  exuT2 (RSp0834): Hexuronate transporter
Operon uxuL2
  Site: ATCGATTCAAAACGTATATCGAT at -111 (score 6.1)
  uxuL2 (RS05371): Predicted glucuronolactone/galactarolactone lactonase

Biological process: Glucuronate utilization; Galacturonate utilization; Galactarate utilization; Glucarate utilization
Regulator family: LysR
Regulator locus tag: RS05372
Regulog: GulR - Ralstonia
